Reaction: Selenocystathionine (MNXM681357) + H2O (WATER) = L-selenohomocysteine (MNXM733066) + L-serine (MNXM737787)
Not balanced or not checked.
Compounds:
- Selenocystathionine (MNXM681357; seedM:cpd29949)
- H2O (WATER; mnx:WATER), H2O, charge 0, SMILES [H]O[H]
- L-selenohomocysteine (MNXM733066; chebi:84850), C4H9NO2Se, charge 0, SMILES [NH3+][C@@H](CC[SeH])C(=O)[O-]
- L-serine (MNXM737787; chebi:33384), C3H7NO3, charge 0, SMILES [NH3+][C@@H](CO)C(=O)[O-]

The same reaction in each source database:
- ModelSEED: L-Serine + Selenohomocysteine = H2O + Selenocystathionine

Names: L-Serine hydro-lyase (adding homocysteine); rxn853_c; rxn853_m; cystathionine beta-synthase
EC numbers: 4.2.1.22 (cystathionine beta-synthase)
Source identifiers: ModelSEED rxn32860, ModelSEED rxn32869
MetaNetX MNXR180223
